SIGIRR (Homo sapiens): relations recorded in Comparative Toxicogenomics Database
This database curates links between chemicals and genes. Its gene-to-gene pairs are inferred by rule, often only because both genes are linked to the same chemical, so the cited papers may not show a direct effect.

SIGIRR changes the state of IL1B [PMID 19948160]; IL6 [PMID 19948160]; TNF [PMID 19948160].
SIGIRR has its expression controlled by TGFB1 [PMID 30165855].
SIGIRR is affected by (-)-epigallocatechin 3-gallate [PMID 22079256]; 17beta-estradiol [PMID 30165855]; Selenium [PMID 19244175]; aflatoxin B1 [PMID 20106945, 22100608]; benzo[a]pyrene [PMID 27901495, 32234424]; caffeine [PMID 35688186]; carbamazepine [PMID 25979313]; cisplatin [PMID 27392435]; cyclosporin A [PMID 20106945]; entinostat [PMID 27188386]; lipopolysaccharide [PMID 19948160]; methylmercury chloride [PMID 28001369]; obeticholic acid [PMID 27939613]; paracetamol [PMID 29067470]; potassium chromate [PMID 22079256]; ribonucleotide; temozolomide [PMID 31758290]; valproic acid [PMID 29154799].